Organism: Bacillus cereus (strain ATCC 10987 / NRS 248)

Sub-pathway: (S)-lactate from pyruvate
Step 1 of 1: L-lactate dehydrogenase 1, gene ldh1 (BCE_2007), UniProt P62047, EC 1.1.1.27
  (S)-lactate + NAD(+) = pyruvate + NADH + H(+) [RHEA:23444]
  Regulation: Allosterically activated by fructose 1,6-bisphosphate (FBP).
  Location: Cytoplasm
  Evidence for the pathway: by sequence model
Step 1 of 1: L-lactate dehydrogenase 2, gene ldh2 (BCE_5032), UniProt P62048, EC 1.1.1.27
  (S)-lactate + NAD(+) = pyruvate + NADH + H(+) [RHEA:23444]
  Regulation: Allosterically activated by fructose 1,6-bisphosphate (FBP).
  Location: Cytoplasm
  Evidence for the pathway: by sequence model
Step 1 of 1: L-lactate dehydrogenase 3, gene ldh3 (BCE_5135), UniProt P62049, EC 1.1.1.27
  (S)-lactate + NAD(+) = pyruvate + NADH + H(+) [RHEA:23444]
  Regulation: Allosterically activated by fructose 1,6-bisphosphate (FBP).
  Location: Cytoplasm
  Evidence for the pathway: by sequence model

Pathway: pyruvate fermentation to lactate (fermentation) in Bacillus cereus (strain ATCC 10987 / NRS 248).
